PRKAG2, protein kinase, AMP-activated, gamma 2 non-catalytic subunit (Homo sapiens)
============================================================

Lipid-related gene in the LIPID MAPS Proteome Database (LMP000680). Gene ID 51422. UniProt Q9UGJ0.

Synonyms: AAKG; AAKG2; CMH6; H91620p; WPWS
Alternate names: 5'-AMP-activated protein kinase subunit gamma-2;,AMPK subunit gamma-2; hypothetical protein
Map Location: 7q36.1
Summary: AMP-activated protein kinase (AMPK) is a heterotrimeric protein composed of a catalytic alpha subunit, a noncatalytic beta subunit, and a noncatalytic regulatory gamma subunit. Various forms of each of these subunits exist, encoded by different genes. AMPK is an important energy-sensing enzyme that monitors cellular energy status and functions by inactivating key enzymes involved in regulating de novo biosynthesis of fatty acid and cholesterol. This gene is a member of the AMPK gamma subunit family and encodes a protein with four cystathionine beta-synthase domains. Mutations in this gene have been associated with ventricular pre-excitation (Wolff-Parkinson-White syndrome), progressive conduction system disease and cardiac hypertrophy. Alternate transcriptional splice variants, encoding different isoforms, have been characterized. [provided by RefSeq, Jul 2008]
Disease: Cardiomyopathy, familial hypertrophic 6 (CMH6) [MIM
Disease: Glycogen storage disease of heart lethal congenital (GSDH) [MIM
Disease: Wolff-Parkinson-White syndrome (WPWS) [MIM
Function: AMP/ATP-binding subunit of AMP-activated protein kinase (AMPK), an energy sensor protein kinase that plays a key role in regulating cellular energy metabolism. In response to reduction of intracellular ATP levels, AMPK activates energy-producing pathways and inhibits energy-consuming processes: inhibits protein, carbohydrate and lipid biosynthesis, as well as cell growth and proliferation. AMPK acts via direct phosphorylation of metabolic enzymes, and by longer-term effects via phosphorylation of transcription regulators. Also acts as a regulator of cellular polarity by remodeling the actin cytoskeleton; probably by indirectly activating myosin. Gamma non-catalytic subunit mediates binding to AMP, ADP and ATP, leading to activate or inhibit AMPK
Ptm: Phosphorylated by ULK1; leading to negatively regulate AMPK activity and suggesting the existence of a regulatory feedback loop between ULK1 and AMPK.
Similarity: Belongs to the 5'-AMP-activated protein kinase gamma subunit family.
Similarity: Contains 4 CBS domains. {ECO
Subunit: AMPK is a heterotrimer of an alpha catalytic subunit (PRKAA1 or PRKAA2), a beta (PRKAB1 or PRKAB2) and a gamma non- catalytic subunits (PRKAG1, PRKAG2 or PRKAG3). Interacts with FNIP1 and FNIP2.
Tissue Specificity: Isoform B is ubiquitously expressed except in liver and thymus. The highest level is detected in heart with abundant expression in placenta and testis.
KEGG pathways: AMPK signaling pathway; FoxO signaling pathway; Non-alcoholic fatty liver disease (NAFLD); Oxytocin signaling pathway
GO function: ADP binding (IDA); AMP binding (IEA); ATP binding (IDA); cAMP-dependent protein kinase inhibitor activity (IDA); cAMP-dependent protein kinase regulator activity (IMP); phosphorylase kinase regulator activity (IMP); protein kinase activator activity (IMP); protein kinase binding (IDA)
GO process: ATP biosynthetic process (TAS); carnitine shuttle (TAS); cell cycle arrest (TAS); cellular lipid metabolic process (TAS); energy reserve metabolic process (TAS); fatty acid biosynthetic process (IEA); glycogen metabolic process (IMP); insulin receptor signaling pathway (TAS); intracellular signal transduction (IMP); membrane organization (TAS); negative regulation of protein kinase activity (IDA); negative regulation of protein serine/threonine kinase activity (IDA); positive regulation of peptidyl-threonine phosphorylation (IMP); positive regulation of protein kinase activity (IMP); regulation of fatty acid biosynthetic process (TAS); regulation of fatty acid metabolic process (IMP); regulation of fatty acid oxidation (TAS); regulation of glucose import (TAS); regulation of glycolytic process (IMP); small molecule metabolic process (TAS); sterol biosynthetic process (TAS)
GO component: AMP-activated protein kinase complex (IDA); cytosol (TAS); extracellular space (IDA); nucleoplasm (TAS)
Domains: CBS domain